Panitumumab and epidermal growth factor receptor (EGFR) signaling pathway
Panitumumab in the management of patients with KRAS wild-type metastatic colorectal cancer. Christopher M. Hocking, et al. Therap Adv Gastroenterol. 2014 Jan;7(1):20-37. PMC3871277, Figure 1

Panitumumab and epidermal growth factor receptor (EGFR) signaling pathway. (Illustration courtesy of Alessandro Baliani. Copyright © 2013.)

Possible Homo sapiens genes, matched automatically to the figure's text: EGFR, SHE, GRB2, MTOR
